# MFS transporter, OCT family, solute carrier family 22 (organic cation transporter), member 17
KEGG ortholog K08213
Symbol: SLC22A17

## Functional classification
- KEGG Orthology (KO) > Brite Hierarchies > Protein families: signaling and cellular processes > Transporters
- Transporters > Solute carrier family (SLC) > SLC22: Organic cation/anion/zwitterion transporter
- Transporters > Major facilitator superfamily (MFS) > Organic acid transporters > Organic cation transporter (OCT) family

## Genes in model organisms
- Homo sapiens (human): SLC22A17
- Mus musculus (house mouse): Slc22a17
- Rattus norvegicus (rat): Slc22a17
- Danio rerio (zebrafish): slc22a17

## Cross-references
- TC: 2.A.1.19.8

## References
- Devireddy LR et al. A cell-surface receptor for lipocalin 24p3 selectively mediates apoptosis and iron uptake. Cell 123:1293-305 (2005) doi:10.1016/j.cell.2005.10.027
